KRT8P12 (Homo sapiens): relations recorded in Comparative Toxicogenomics Database

KRT8P12 is affected by aristolochic acid A [PMID 33212167]; genistein [PMID 16705744]; propanal [PMID 26079696].